cyantraniliprole
Rattus norvegicus, Comparative Toxicogenomics Database, MeSH C558219

Cyantraniliprole results in increased activity of protein:
- Cat (PMID 39848461)

Effects on cell and tissue processes:
- cyantraniliprole results in increased catalase activity, in Uterus (PMID 39848461)
- [cyantraniliprole results in increased catalase activity] which results in increased activity of CAT protein, in Uterus (PMID 39848461)
- cyantraniliprole results in decreased cholinesterase activity, in Uterus (PMID 34968715)
- cyantraniliprole results in increased cholinesterase activity, in Ovary (PMID 34968715)
- cyantraniliprole results in increased detection of oxidative stress, in Uterus (PMID 39848461)
- [cyantraniliprole results in increased detection of oxidative stress] which results in increased abundance of Glutathione, in Uterus (PMID 39848461)
- [cyantraniliprole results in increased detection of oxidative stress] which results in increased abundance of Thiobarbituric Acid Reactive Substances, in Uterus (PMID 39848461)
- cyantraniliprole affects estrous cycle (PMID 34968715)
- cyantraniliprole results in increased glutathione peroxidase activity, in Ovary (PMID 34968715)
- cyantraniliprole results in increased glutathione transferase activity, in Uterus (PMID 34968715)
- cyantraniliprole affects lipid catabolic process, in Uterus (PMID 34968715)
- [cyantraniliprole affects lipid catabolic process] which results in increased abundance of Thiobarbituric Acid Reactive Substances, in Uterus (PMID 34968715)
- cyantraniliprole affects maternal behavior (PMID 39848461)
- cyantraniliprole affects ovarian follicle development, in Ovarian Follicle (PMID 34968715)
- cyantraniliprole affects progesterone metabolic process, in Plasma (PMID 34968715)
- [cyantraniliprole affects progesterone metabolic process] which results in increased abundance of Progesterone, in Plasma (PMID 34968715)
- cyantraniliprole results in increased superoxide dismutase activity, in Uterus (PMID 34968715, 39848461)
